MAP4K4 (Homo sapiens): relations recorded in HumanCyc
These relations were computed from reaction records, so a cited paper may support only one of the underlying steps.

MAP4K4 catalyses a step that follows the step catalysed by OGA [PMID 11788610].